Recon 2: Squalene and cholesterol synthesis
Organism: Homo sapiens
6 reactions and 7 genes.

- H+ + NADPH + desmosterol => NADP+ + cholesterol in the endoplasmic reticulum. Desmosterol reductase, encoded by DHCR24. PMID 17015489, 18216769, 6833883, 11229876, 12121718. Enterocytes stand next to liver in endogenous cholesterol synthesis. in rats they provide 25% of bodys cholesterol. the crypt epithelial cells synthesize maximum cholesterol when compared to other parts of the GI tract (PMCID: PMC292609). Reactions till farnesyl pyrophosphate operates in cytosol, however, further steps including squalene synthase operates in E.R (Harpers illustrated Biochemistry (2009) 28th edition, Lange medical publications, chapter 26, page 224-227). all the cholesterol synthesis enzymes have also been found in peroxisomes (PMID: 12121718), no evidence for enterocyte sub-ce
- 2 H+ + 2 NADPH + Hydroxymethylglutaryl-CoA => 2 NADP+ + CoA + (R)-mevalonate in the cytosol. Hydroxymethylglutaryl CoA reductase (ir) in cytosol, encoded by HMGCR. PMID 17015489, 18216769, 6833883, 11229876. Enterocytes stand next to liver in endogenous cholesterol synthesis. in rats they provide 25% of bodys cholesterol. the crypt epithelial cells synthesize maximum cholesterol when compared to other parts of the GI tract (PMCID: PMC292609). enzyme is located in E.R. but has catalytic site facing the cytosol (D.S. Sheriff (2004) Medical biochemistry, 1st edition Jaypee brothers Medical publishers pvt ltd page 502).
- ATP + (R)-mevalonate => ADP + H+ + (R)-5-phosphonatomevalonate(3-) in the cytosol. mevalonate kinase (atp) cytosol, encoded by MVK. PMID 17015489, 18216769, 6833883, 11229876, 12121718. Enterocytes stand next to liver in endogenous cholesterol synthesis. in rats they provide 25% of bodys cholesterol. the crypt epithelial cells synthesize maximum cholesterol when compared to other parts of the GI tract (PMCID: PMC292609). Reactions till farnesyl pyrophosphate operates in cytosol, however, further steps including squalene synthase operates in E.R (Harpers illustrated Biochemistry (2009) 28th edition, Lange medical publications, chapter 26, page 224-227). all the cholesterol synthesis enzymes have also been found in peroxisomes (PMID: 12121718), no evidence for enterocyte sub-ce
- ATP + (R)-5-phosphonatomevalonate(3-) => ADP + (R)-5-Diphosphomevalonate in the cytosol. phosphomevalonate kinase, cytosol, encoded by PMVK. PMID 17015489, 18216769, 6833883, 11229876, 12121718. Enterocytes stand next to liver in endogenous cholesterol synthesis. in rats they provide 25% of bodys cholesterol. the crypt epithelial cells synthesize maximum cholesterol when compared to other parts of the GI tract (PMCID: PMC292609). Reactions till farnesyl pyrophosphate operates in cytosol, however, further steps including squalene synthase operates in E.R (Harpers illustrated Biochemistry (2009) 28th edition, Lange medical publications, chapter 26, page 224-227). all the cholesterol synthesis enzymes have also been found in peroxisomes (PMID: 12121718), no evidence for enterocyte sub-ce
- ATP + (R)-5-Diphosphomevalonate => ADP + phosphate + CO2 + Isopentenyl diphosphate in the cytosol. diphosphomevalonate decarboxylase, cytosol, encoded by MVD. PMID 17015489, 18216769, 6833883, 11229876, 12121718. Enterocytes stand next to liver in endogenous cholesterol synthesis. in rats they provide 25% of bodys cholesterol. the crypt epithelial cells synthesize maximum cholesterol when compared to other parts of the GI tract (PMCID: PMC292609). Reactions till farnesyl pyrophosphate operates in cytosol, however, further steps including squalene synthase operates in E.R (Harpers illustrated Biochemistry (2009) 28th edition, Lange medical publications, chapter 26, page 224-227). all the cholesterol synthesis enzymes have also been found in peroxisomes (PMID: 12121718), no evidence for enterocyte sub-ce
- Isopentenyl diphosphate <=> Dimethylallyl diphosphate in the cytosol. isopentenyl-diphosphate D-isomerase (EC 5.3.3.2), encoded by (IDI1) or (IDI2). PMID 17015489, 18216769, 6833883, 11229876, 12121718. Enterocytes stand next to liver in endogenous cholesterol synthesis. in rats they provide 25% of bodys cholesterol. the crypt epithelial cells synthesize maximum cholesterol when compared to other parts of the GI tract (PMCID: PMC292609). Reactions till farnesyl pyrophosphate operates in cytosol, however, further steps including squalene synthase operates in E.R (Harpers illustrated Biochemistry (2009) 28th edition, Lange medical publications, chapter 26, page 224-227). all the cholesterol synthesis enzymes have also been found in peroxisomes (PMID: 12121718), no evidence for enterocyte sub-ce